MNXR94680: 1,2 diacylglycerol transport via flipping (periplasm to cytoplasm, n-C18:0)

Reaction: 1,2-dioctadecanoylglycerol [side 1] = 1,2-dioctadecanoylglycerol [side 2]
Mass and charge balanced. Transport between compartments.
Compounds:
- 1,2-dioctadecanoylglycerol (MNXM4217; chebi:234601), C39H76O5, charge 0, SMILES CCCCCCCCCCCCCCCCCC(=O)OCC(CO)OC(=O)CCCCCCCCCCCCCCCCC

The same reaction in each source database:
- BiGG 12DGR180tipp (1,2 diacylglycerol transport via flipping (periplasm to cytoplasm, n-C18:0)): 1,2-Diacyl-sn-glycerol (dioctadecanoyl, n-C18:0) [cytosol] = 1,2-Diacyl-sn-glycerol (dioctadecanoyl, n-C18:0) [periplasm]
- BiGG EX_12dgr180_e (1 2 Diacyl sn glycerol dioctadecanoyl n C180 exchange): 1,2-Diacyl-sn-glycerol (dioctadecanoyl, n-C18:0) [model boundary] = 1,2-Diacyl-sn-glycerol (dioctadecanoyl, n-C18:0) [extracellular]
- ModelSEED rxn07917 (1,2 diacylglycerol transport via flipping (periplasm to cytoplasm, n-C18:0); 1,2 diacylglycerol transport via flipping (n-C18:0); 12DGR180tipp): 1,2-Diacyl-sn-glycerol dioctadecanoyl [outside] = 1,2-Diacyl-sn-glycerol dioctadecanoyl [inside]
- VMH 12DGR180tex: 1,2-Diacyl-sn-glycerol (dioctadecanoyl, n-C18:0) [extracellular] => 1,2-Diacyl-sn-glycerol (dioctadecanoyl, n-C18:0) [periplasm]
- VMH 12DGR180ti: 1,2-Diacyl-sn-glycerol (dioctadecanoyl, n-C18:0) [extracellular] => 1,2-Diacyl-sn-glycerol (dioctadecanoyl, n-C18:0) [cytosol]
- VMH 12DGR180tipp: 1,2-Diacyl-sn-glycerol (dioctadecanoyl, n-C18:0) [periplasm] => 1,2-Diacyl-sn-glycerol (dioctadecanoyl, n-C18:0) [cytosol]
